Organism: Pseudomonas aeruginosa PAO1
Location: Cytoplasmic

Protein: conserved hypothetical protein ferripyochelin binding protein (PA3753); also called fbp